A biochemical reaction

Equation:
UDP-glucose + Apigenin <=> UDP + Apigenin 7-O-beta-D-glucoside

Compounds:
- UDP (C00015, C9H14N2O12P2)
- UDP-glucose (C00029, C15H24N2O17P2)
- Apigenin (C01477, C15H10O5)
- Apigenin 7-O-beta-D-glucoside (C04608, C21H20O10)

Substrate-product pairs:
- UDP / UDP-glucose (RC00005)
- Apigenin / Apigenin 7-O-beta-D-glucoside (RC00171)

Pathways:
- Flavone and flavonol biosynthesis (map00944)

This reaction is UDPglucose:5,7,3',4'-tetrahydroxyflavone 7-O-beta-D-glucosyltransferase.
KEGG reaction R03574

Enzymes:
- flavone 7-O-beta-glucosyltransferase (EC 2.4.1.81)

Comment:
- flavone 7-O-beta-glucosyltransferase

Cross-references:
- RHEA: 59763
